Pathway: L-histidine degradation into L-glutamate
Organism: Bacillus cereus (strain ZK / E33L)

Class: Amino-acid degradation

Sub-pathway: N-formimidoyl-L-glutamate from L-histidine
Step 1 of 3: Histidine ammonia-lyase, gene hutH (BCE33L3354), UniProt Q637H8, EC 4.3.1.3
  L-histidine = trans-urocanate + NH4(+) [RHEA:21232]
  Location: Cytoplasm
  Evidence for the pathway: by sequence model
Step 2 of 3: Urocanate hydratase, gene hutU (BCE33L3353), UniProt Q637H9, EC 4.2.1.49
  4-imidazolone-5-propanoate = trans-urocanate + H2O [RHEA:13101]
  Cofactors: NAD(+)
  Location: Cytoplasm
  Function: Catalyzes the conversion of urocanate to 4-imidazolone-5-propionate.
  Evidence for the pathway: by sequence model
Step 3 of 3: Imidazolonepropionase, gene hutI (BCE33L3352), UniProt Q637I0, EC 3.5.2.7
  4-imidazolone-5-propanoate + H2O = N-formimidoyl-L-glutamate [RHEA:23660]
  Cofactors: Zn(2+), Fe(3+)
  Location: Cytoplasm
  Evidence for the pathway: by sequence model
